BioModels BIOMD0000001007: Zhang2007 - Mechanism of DNA damage response (Model1)

Organism: Homo sapiens
Publication: PMID 17245126
Annotated as: PW:0000718, PW:0001360

It's a mathematical model depicting the DNA damage response on p53/MDM2 pathway at low and high DNA damage condition. This model represents model schema 1 of the literature.
Publication: Exploring mechanisms of the DNA-damage response: p53 pulses and their possible relevance to apoptosis. | Zhang T, Brazhnik P, Tyson JJ | Cell cycle (Georgetown, Tex.) , 1/ 2007 , Volume 6 , Issue 1 , pages: 85-94 , PubMed ID: 17245126 | Department of Biological Science, Virginia Polytechnic Institute and State University, Blacksburg, Virginia 24061, USA. | The transcription factor p53 plays a central role in maintaining genomic integrity. Recent experiments in MCF7 cells have shown that p53 protein level rises and falls in distinct pulses in response to DNA damage. The amplitudes of and intervals between pulses seem to be independent of the extent of damage, and some cells generate regular pulses of p53 over many days. Identifying the molecular mechanisms responsible for such interesting behavior is an important and challenging problem. This paper describes four dual-feedback mechanisms that combine both positive and negative feedback loops, which have been identified in the signaling network responsible for p53 regulation. Mathematical models of all four mechanisms are analyzed to determine if they are consistent with experimental observations and to characterize subtle differences among the possible mechanisms. In addition, a novel molecular mechanism is proposed whereby p53 pulses may induce, at first, cell cycle arrest and, if sustained, cell death. The proposal accounts for basic features of p53-mediated responses to DNA damage and suggests new experiments to probe the dynamics of p53 signaling.

Compartments: cyt (size 1) GO:0005829; nuc (size 1) GO:0005634

Species
- p53: in nuc; initial 0.186; UniProt P04637 TP53
- MDM2cyt: in cyt; initial 0.158; UniProt Q00987 MDM2
- MDM2nuc: in nuc; initial 0.647; UniProt Q00987 MDM2
- DNAdamage: in nuc; initial 0; fixed; NCIT:C16507

Reactions
1. p53 production: (nothing) => p53
   modifier: MDM2cyt (raises the rate)
   rate = p53_production_0(ks53, MDM2cyt, n, Js53, ks53_)
2. p53 degradation: p53 => (nothing)
   rate = nuc * kd53_0 * p53
3. MDM2cyt production: (nothing) => MDM2cyt
   modifier: p53 (raises the rate)
   rate = mdm2_production(ks2, p53, m, Js2, ks2_)
4. MDM2cyt translocation: MDM2cyt <=> MDM2nuc
   rate = kin * MDM2cyt - kout * MDM2nuc
5. MDM2cyt degradation: MDM2cyt => (nothing)
   rate = cyt * kd2_ * MDM2cyt
6. MDM2nuc degradation: MDM2nuc => (nothing)
   rate = nuc * kd2_0 * MDM2nuc

Rules and equations
- u = MDM2nuc
- r = J2 / p53
- v = Q
- q = J1 / p53
- G_u_v_q_r = 2 * u * r / (v - u + v * q + u * r + ((v - u + v * q + u * r)^2 - 4 * u * r * (v - u))^0.5)
- kd53_0 = kd53 + kd53_ * G_u_v_q_r
- xyz = MAX(0, Dam0 - krepair * (time - Tdam))
- x = time - ModelValue_27
- heav_x = {0 if x < 0; otherwise {1 if x > 0; otherwise 0}}
- DNAdamage = heav_x * xyz
- kd2_0 = kd2 * (1 + DNAdamage)

Functions
- MAX(a, b) = {a if a >= b; otherwise b}
- p53_production_0(Ks53, MDM2cyt, n, Js53, Ks54) = Ks53 + Ks54 * MDM2cyt^n / (Js53^n + MDM2cyt^n)
- mdm2_production(ks2, p53, m, Js2, ks21) = ks2 + ks21 * p53^m / (Js2^m + p53^m)

Parameters
ks53 (ks53') = 0.6; Js53 = 0.45; kd53 (kd53') = 0.27; n = 4; kin = 0.41; kout = 0.05; kd2 (kd2') = 0.05; ks2 (ks2') = 0.15; Js2 = 0.92; m = 4; Q = 0.83; J1 = 0.1
J2 = 0.1; krepair = 0.08; ks53_ (ks53'') = 2.56; kd53_ (kd53'') = 8.25; ks2_ (ks2'') = 4.23; kd2_ (kd2'') = 0.79; dd = 2; Tdam = 50; Dam0 = 2; ModelValue_27 (Initial for Tdam) = 50

Initial assignments
- ModelValue_27 = Tdam